Organisms with evidence: Pseudomonas putida F1
Source: MetaCyc
The source copy stores no step order; order and directions below are inferred from shared metabolites.

Steps:
1. toluene + oxygen + NADH + H+ => (1S,2R)-3-methylcyclohexa-3,5-diene-1,2-diol + NAD+ (EC 1.14.12.11)
   enzyme: toluene 1,2-dioxygenase [Pseudomonas putida], encoded by todA (Pput_2878) + todB (Pput_2879); cofactors: FAD; inhibited by p-chloromercuribenzoate
   enzyme: toluene 1,2-dioxygenase [Pseudomonas putida], encoded by todC1, todC2
2. NAD+ + (1S,2R)-3-methylcyclohexa-3,5-diene-1,2-diol => H+ + NADH + 3-methylcatechol (EC 1.3.1.19)
   enzyme: cis-toluene dihydrodiol dehydrogenase [Pseudomonas putida], encoded by todD (Pput_2877)
3. 3-methylcatechol + oxygen => (2Z,4E)-2-hydroxy-6-oxohepta-2,4-dienoate + H+ (EC 1.13.11.2)
   enzyme: catechol 2,3-dioxygenase [Ralstonia pickettii], encoded by tbuE (Q59220)
   enzyme: 3-methylcatechol 2,3-dioxygenase [Pseudomonas putida], encoded by todE (Pput_2876)
   enzyme: catechol 2,3-dioxygenase, gene not recorded
   enzyme: 3-methylcatechol 2,3-dioxygenase, gene not recorded
   enzyme: Methylcatechol 2,3-dioxygenase [Burkholderia cepacia], encoded by tomB
4. (2Z,4E)-2-hydroxy-6-oxohepta-2,4-dienoate + H2O => (2Z)-2-hydroxypenta-2,4-dienoate + H+ + acetate (EC 3.7.1.25)
   enzyme: 2-hydroxy-6-oxohepta-2,4-dienoate hydrolase, gene not recorded (protein 2-hydroxy-6-oxohepta-2,4-dienoate hydrolase subunit)
   enzyme: 2-hydroxy-6-oxohepta-2,4-dienoate hydrolase [Pseudomonas putida], encoded by todF (Pput_2882)
5. (2Z)-2-hydroxypenta-2,4-dienoate + H2O => (S)-4-hydroxy-2-oxopentanoate (EC 4.2.1.80)
   enzyme: 2-oxopent-4-enoate hydratase, gene not recorded
   enzyme: 2-oxopent-4-enoate hydratase [Pseudomonas putida], encoded by xylJ (P23107), cmtF, todG
   enzyme: 2-oxopent-4-enoate hydratase [Escherichia coli], encoded by mhpD (b0350); cofactors: Mn2+; inhibited by oxalate; located in cytosol
   enzyme: 2-oxopent-4-enoate hydratase [Comamonas testosteroni], encoded by cnbE (Q38M38)
   enzyme: 2-oxopent-4-enoate hydratase, gene not recorded; cofactors: Mg2+; inhibited by Hg2+
   enzyme: 2-oxopent-4-enoate hydratase [Bordetella sp. 10d], encoded by ahdF
6. (S)-4-hydroxy-2-oxopentanoate <=> acetaldehyde + pyruvate (EC 4.1.3.39)
   enzyme: 4-hydroxy-2-oxovalerate aldolase, gene not recorded
   enzyme: 4-hydroxy-2-oxovalerate aldolase [Pseudomonas putida], encoded by todH (Pput_2873), xylK (P51019), cmtG
   enzyme: 4-hydroxy-2-oxovalerate aldolase [Pseudomonas sp. CF600], encoded by dmpG (P51016); activated by Mn2+ (allosteric); inhibited by Zn2+ (allosteric), NADH
   enzyme: 4-hydroxy-2-oxovalerate aldolase [Escherichia coli], encoded by mhpE (b0352); located in cytosol
7. acetaldehyde + coenzyme A + NAD+ <=> acetyl-CoA + NADH + H+ (EC 1.2.1.10)
   enzyme: acylating aldehyde dehydrogenase [Pseudomonas putida], encoded by todI (Q51949)
   enzyme: acetaldehyde dehydrogenase [Clostridium acetobutylicum], encoded by adhE (CA_P0162)
   enzyme: acetaldehyde dehydrogenase [Escherichia coli], encoded by adhE (b1241); cofactors: Fe2+; activated by a thiol, 3-pyridinecarboxaldehyde adenine dinucleotide, NAD+; inhibited by AMP (competitive), guaiacol, ADP-D-ribose, benzaldehyde (competitive), AMP; located in cytosol
   enzyme: acetaldehyde dehydrogenase (acetylating) [Salmonella enterica], encoded by eutE (STM2463)
   enzyme: acetaldehyde dehydrogenase (acetylating) [Escherichia coli], encoded by mhpF (b0351); inhibited by acetaldehyde (competitive); located in cytosol
   enzyme: acetaldehyde dehydrogenase [Chlamydomonas reinhardtii], encoded by ADH1 (A8JI07); located in chloroplast
   enzyme: acetaldehyde dehydrogenase [Escherichia coli], encoded by eutE (b2455); located in cytosol
   enzyme: acetaldehyde dehydrogenase, gene not recorded
   enzyme: aldehyde dehydrogenase, gene not recorded
   enzyme: acetaldehyde dehydrogenase (acylating) [Pseudomonas sp. CF600], encoded by dmpF (Q52060)
   enzyme: acetaldehyde dehydrogenase (acetylating) [Bilophila wadsworthia], encoded by adhE (HMPREF0179_00640)
   enzyme: acetaldehyde dehydrogenase [Pseudomonas putida], encoded by cmtH

Genes (27): todA, todB, todC1, todC2, todD, tbuE, todE, tomB, todF, xylJ, mhpD, cnbE, cmtF, todG, ahdF, todH, dmpG, xylK, mhpE, cmtG, todI, adhE, eutE, mhpF, ADH1, dmpF, cmtH

This is the pathway toluene degradation V (aerobic) (via toluene-cis-diol)

Identifier: PWY-5179
Pathway class: Toluene Degradation
Sub-pathways: 2-hydroxypenta-2,4-dienoate degradation; toluene degradation to 2-hydroxypentadienoate (via toluene-cis-diol)
Expected taxonomic range: Pseudomonadota
Key reactions: toluene 1,2-dioxygenase
References: PMID 15492931, 2681159, 15301547, 16477358, 8063106, 1916282, 9492273, 1892384, 2670929

Summary:
Toluene is widely used as an industrial additive and solvent. Toluene and related aromatic compounds can be degraded by bacteria, and have been studied in the metabolically versatile genus Pseudomonas and closely related genera. These studies have been directed toward bioremediation of environmental pollutants by metabolic engineering, and the development of syntrophic bacterial consortia (reviewed in [PMID 15492931]). Aerobic pathways of toluene degradation have been identified in various species that involve different initial monooxygenase, or hydroxylating dioxygenase reactions. Several of these pathways converge in the formation of 2,3-dihydroxytoluene (3-methylcatechol) [PMID 1892384]. This compound is a substrate for ring cleavage enzymes, the products of which are metabolized via a common meta fission pathway, resulting in the formation of compounds of central metabolism (see this pathway and MetaCyc pathways toluene degradation to 2-oxopent-4-enoate (via 4-methylcatechol) and toluene degradation to 2-oxopent-4-enoate I (via o-cresol)).

The chromosome of Pseudomonas putida F1 contains a gene cluster encoding enzymes that allow this organism to grow on toluene and related compounds as sole carbon and energy source [PMID 2670929, 1916282, 8063106]. Other strains of P. putida may contain plasmid-encoded genes for toluene degradation (see MetaCyc pathway toluene degradation to benzoate). The inducible toluene dioxygenase enzyme hydroxylates toluene to its dihydrodiol derivative by incorporating both atoms of an oxygen molecule into the aromatic nucleus. The dihydroxylated derivative is dehydrogenated to a catechol. Ring fission of the catechol 2,3-dihydroxytoluene (3-methylcatechol) is catalyzed by catechol 2,3-dioxygenase to produce cis,cis-2-hydroxy-6-oxohepta-2,4-dienoate. This compound is hydrolyzed to 2-oxopent-4-enoate, or its tautomeric dienol form cis-2-hydroxypenta-2,4-dienoate. This tautomerization occurs spontaneously in aqueous solution [PMID 15301547]. It is not known which tautomeric form is produced by the hydrolase, and which form is used by the hydratase of P. putida F1 in this pathway. However, it has been suggested that the Pseudomonas putida mt-2 hydratase, encoded by the TOL plasmid pWW0, uses the dienol form as a substrate [PMID 2681159], and there is evidence that the Escherichia coli hydratase also uses the dienol form as substrate, producing a ketonized intermediate in the reaction mechanism [PMID 9492273]. The products of the pathway are pyruvate, which enters central metabolism, and acetaldehyde, which may be converted by acylating aldehyde dehydrogenase to acetyl-CoA, a central metabolite [PMID 8063106].
